7-carboxy-7-deazaguanine synthase
KEGG ortholog K10026
Symbol: queE
EC: 4.3.99.3

Reactions catalysed:
* 6-Carboxy-5,6,7,8-tetrahydropterin <=> 7-Carboxy-7-carbaguanine + Ammonia (R10002)

Pathways:
* Folate biosynthesis (map00790)
* Metabolic pathways (map01100)

Modules:
* PreQ1 biosynthesis, GTP => 7-Aminomethyl-7-deazaguanine (M00988)

Functional classification:
* KEGG Orthology (KO) > Brite Hierarchies > Protein families: genetic information processing > Transfer RNA biogenesis
* Enzymes > 4. Lyases > 4.3  Carbon-nitrogen lyases > 4.3.99  Other carbon-nitrogen lyases > 4.3.99.3  7-carboxy-7-deazaguanine synthase
* Transfer RNA biogenesis > Prokaryotic type > tRNA modification factors > Other tRNA modification factors

Genes in model organisms:
* Escherichia coli K-12 MG1655: queE
* Bacillus subtilis subsp. subtilis 168: queE
* Pseudomonas aeruginosa PAO1: PA0975
* Synechocystis sp. PCC 6803: sll2011

Cross-references:
* COG: COG0602

References:
* McCarty RM et al. The deazapurine biosynthetic pathway revealed: in vitro enzymatic synthesis of PreQ(0) from guanosine 5'-triphosphate in four steps. Biochemistry 48:3847-52 (2009) doi:10.1021/bi900400e
